Participants:
- 16-hydroxyhexadecanoyl-CoA [16-hydroxyhexadecanoyl-CoA(4−)]: CHEBI:84207; formula C37H62N7O18P3S, charge -4; SMILES CC(C)(COP(=O)([O-])OP(=O)([O-])OC[C@H]1O[C@@H](n2cnc3c(N)ncnc32)[C@H](O)[C@@H]1OP(=O)([O-])[O-])[C@@H](O)C(=O)NCCC(=O)NCCSC(=O)CCCCCCCCCCCCCCCO
- 3 x malonyl-CoA [malonyl-CoA(5−)]: CHEBI:57384; formula C24H33N7O19P3S, charge -5; SMILES CC(C)(COP(=O)([O-])OP(=O)([O-])OC[C@H]1O[C@@H](n2cnc3c(N)ncnc32)[C@H](O)[C@@H]1OP(=O)([O-])[O-])[C@@H](O)C(=O)NCCC(=O)NCCSC(=O)CC(=O)[O-]
- 3 x H(+) [hydron]: CHEBI:15378; formula H, charge 1; SMILES [H+]
- 4-hydroxy-6-(17-hydroxy-2-oxoheptadecyl)pyran-2-one: CHEBI:85492; formula C22H36O5, charge 0; SMILES O=C(CCCCCCCCCCCCCCCO)Cc1cc(O)cc(=O)o1
- 3 x CO2 [carbon dioxide]: CHEBI:16526; formula CO2, charge 0; SMILES O=C=O
- 4 x CoA [coenzyme A(4−)]: CHEBI:57287; formula C21H32N7O16P3S, charge -4; SMILES CC(C)(COP(=O)([O-])OP(=O)([O-])OC[C@H]1O[C@@H](n2cnc3c(N)ncnc32)[C@H](O)[C@@H]1OP(=O)([O-])[O-])[C@@H](O)C(=O)NCCC(=O)NCCS
Reaction SMILES (left to right): CC(C)(COP(=O)([O-])OP(=O)([O-])OC[C@H]1O[C@@H](N2C=NC3=C2N=CN=C3N)[C@H](O)[C@@H]1OP(=O)([O-])[O-])[C@@H](O)C(=O)NCCC(=O)NCCSC(=O)CCCCCCCCCCCCCCCO.CC(C)(COP(=O)([O-])OP(=O)([O-])OC[C@H]1O[C@@H](N2C=NC3=C2N=CN=C3N)[C@H](O)[C@@H]1OP(=O)([O-])[O-])[C@@H](O)C(=O)NCCC(=O)NCCSC(=O)CC(=O)[O-].CC(C)(COP(=O)([O-])OP(=O)([O-])OC[C@H]1O[C@@H](N2C=NC3=C2N=CN=C3N)[C@H](O)[C@@H]1OP(=O)([O-])[O-])[C@@H](O)C(=O)NCCC(=O)NCCSC(=O)CC(=O)[O-].CC(C)(COP(=O)([O-])OP(=O)([O-])OC[C@H]1O[C@@H](N2C=NC3=C2N=CN=C3N)[C@H](O)[C@@H]1OP(=O)([O-])[O-])[C@@H](O)C(=O)NCCC(=O)NCCSC(=O)CC(=O)[O-].[H+].[H+].[H+]>>O=C(CCCCCCCCCCCCCCCO)CC1=CC(O)=CC(=O)O1.O=C=O.O=C=O.O=C=O.CC(C)(COP(=O)([O-])OP(=O)([O-])OC[C@H]1O[C@@H](N2C=NC3=C2N=CN=C3N)[C@H](O)[C@@H]1OP(=O)([O-])[O-])[C@@H](O)C(=O)NCCC(=O)NCCS.CC(C)(COP(=O)([O-])OP(=O)([O-])OC[C@H]1O[C@@H](N2C=NC3=C2N=CN=C3N)[C@H](O)[C@@H]1OP(=O)([O-])[O-])[C@@H](O)C(=O)NCCC(=O)NCCS.CC(C)(COP(=O)([O-])OP(=O)([O-])OC[C@H]1O[C@@H](N2C=NC3=C2N=CN=C3N)[C@H](O)[C@@H]1OP(=O)([O-])[O-])[C@@H](O)C(=O)NCCC(=O)NCCS.CC(C)(COP(=O)([O-])OP(=O)([O-])OC[C@H]1O[C@@H](N2C=NC3=C2N=CN=C3N)[C@H](O)[C@@H]1OP(=O)([O-])[O-])[C@@H](O)C(=O)NCCC(=O)NCCS
Status: approved, chemically balanced.

Enzymes curated in Swiss-Prot (1 proteins, 1 organisms):
- Mycobacterium tuberculosis (strain ATCC 25618 / H37Rv): pks18, Alpha-pyrone synthesis polyketide synthase-like Pks18 (P9WPF1; physiological direction left-to-right; experimental; PMID:15984864)

Literature: PMID:15984864

These participants make up RHEA:45920: 16-hydroxyhexadecanoyl-CoA + 3 malonyl-CoA + 3 H(+) = 4-hydroxy-6-(17-hydroxy-2-oxoheptadecyl)pyran-2-one + 3 CO2 + 4 CoA
